L-histidine biosynthesis in Thermus thermophilus (strain ATCC BAA-163 / DSM 7039 / HB27)

Class: Amino-acid biosynthesis

Sub-pathway: L-histidine from 5-phospho-alpha-D-ribose 1-diphosphate
Step 1 of 9: ATP phosphoribosyltransferase, gene hisG (TT_C1866), UniProt P62381, EC 2.4.2.17
  1-(5-phospho-beta-D-ribosyl)-ATP + diphosphate = 5-phospho-alpha-D-ribose 1-diphosphate + ATP [RHEA:18473]
  Location: Cytoplasm
  Evidence for the pathway: by sequence model
Step 1 of 9: ATP phosphoribosyltransferase regulatory subunit, gene hisZ (TT_C1865), UniProt P62360
  Location: Cytoplasm
  Function: Required for the first step of histidine biosynthesis. May allow the feedback regulation of ATP phosphoribosyltransferase activity by histidine.
  Evidence for the pathway: by sequence model
Step 2 of 9: Histidine biosynthesis bifunctional protein HisIE, gene hisI (TT_C1080), UniProt P62350, EC 3.5.4.19, 3.6.1.31
  1-(5-phospho-beta-D-ribosyl)-ATP + H2O = 1-(5-phospho-beta-D-ribosyl)-5'-AMP + diphosphate + H(+) [RHEA:22828]
  1-(5-phospho-beta-D-ribosyl)-5'-AMP + H2O = 1-(5-phospho-beta-D-ribosyl)-5-[(5-phospho-beta-D-ribosylamino)methylideneamino]imidazole-4-carboxamide [RHEA:20049]
  Location: Cytoplasm
  Evidence for the pathway: by sequence model
Step 3 of 9: Histidine biosynthesis bifunctional protein HisIE, gene hisI (TT_C1080), UniProt P62350, EC 3.5.4.19, 3.6.1.31
  1-(5-phospho-beta-D-ribosyl)-ATP + H2O = 1-(5-phospho-beta-D-ribosyl)-5'-AMP + diphosphate + H(+) [RHEA:22828]
  1-(5-phospho-beta-D-ribosyl)-5'-AMP + H2O = 1-(5-phospho-beta-D-ribosyl)-5-[(5-phospho-beta-D-ribosylamino)methylideneamino]imidazole-4-carboxamide [RHEA:20049]
  Location: Cytoplasm
  Evidence for the pathway: by sequence model
Step 4 of 9: 1-(5-phosphoribosyl)-5-[(5-phosphoribosylamino)methylideneamino] imidazole-4-carboxamide isomerase, gene hisA (TT_C0801), UniProt P62356, EC 5.3.1.16
  1-(5-phospho-beta-D-ribosyl)-5-[(5-phospho-beta-D-ribosylamino)methylideneamino]imidazole-4-carboxamide = 5-[(5-phospho-1-deoxy-D-ribulos-1-ylimino)methylamino]-1-(5-phospho-beta-D-ribosyl)imidazole-4-carboxamide [RHEA:15469]
  Location: Cytoplasm
  Evidence for the pathway: by sequence model
Step 5 of 9: Imidazole glycerol phosphate synthase subunit HisF, gene hisF (TT_C1079), UniProt P62453, EC 4.3.2.10
  5-[(5-phospho-1-deoxy-D-ribulos-1-ylimino)methylamino]-1-(5-phospho-beta-D-ribosyl)imidazole-4-carboxamide + L-glutamine = D-erythro-1-(imidazol-4-yl)glycerol 3-phosphate + 5-amino-1-(5-phospho-beta-D-ribosyl)imidazole-4-carboxamide + L-glutamate + H(+) [RHEA:24793]
  Location: Cytoplasm
  Evidence for the pathway: by sequence model
Step 5 of 9: Imidazole glycerol phosphate synthase subunit HisH, gene hisH (TT_C0062), UniProt P61781, EC 4.3.2.10, 3.5.1.2
  5-[(5-phospho-1-deoxy-D-ribulos-1-ylimino)methylamino]-1-(5-phospho-beta-D-ribosyl)imidazole-4-carboxamide + L-glutamine = D-erythro-1-(imidazol-4-yl)glycerol 3-phosphate + 5-amino-1-(5-phospho-beta-D-ribosyl)imidazole-4-carboxamide + L-glutamate + H(+) [RHEA:24793]
  L-glutamine + H2O = L-glutamate + NH4(+) [RHEA:15889]
  Location: Cytoplasm
  Function: IGPS catalyzes the conversion of PRFAR and glutamine to IGP, AICAR and glutamate. The HisH subunit catalyzes the hydrolysis of glutamine to glutamate and ammonia as part of the synthesis of IGP and AICAR. The resulting ammonia molecule is channeled to the active site of HisF.
  Evidence for the pathway: by sequence model
Step 6 of 9: Imidazoleglycerol-phosphate dehydratase, gene hisB (TT_C0061), UniProt P61661, EC 4.2.1.19
  D-erythro-1-(imidazol-4-yl)glycerol 3-phosphate = 3-(imidazol-4-yl)-2-oxopropyl phosphate + H2O [RHEA:11040]
  Location: Cytoplasm
  Evidence for the pathway: by sequence model
Step 9 of 9: Histidinol dehydrogenase, gene hisD (TT_C0370), UniProt P62460, EC 1.1.1.23
  L-histidinol + 2 NAD(+) + H2O = L-histidine + 2 NADH + 3 H(+) [RHEA:20641]
  Cofactors: Zn(2+)
  Function: Catalyzes the sequential NAD-dependent oxidations of L-histidinol to L-histidinaldehyde and then to L-histidine.
  Evidence for the pathway: by sequence model
